Organism: Bos taurus

Pathways
Cardiolipin Biosynthesis CL(20:4(5Z,8Z,11Z,14Z)/18:1(9Z)/22:6(4Z,7Z,10Z,13Z,16Z,19Z)/18:1(9Z)) (SMP0079872); Cardiolipin Biosynthesis CL(20:4(5Z,8Z,11Z,14Z)/18:1(9Z)/22:6(4Z,7Z,10Z,13Z,16Z,19Z)/20:4(5Z,8Z,11Z,14Z)) (SMP0079873); Cardiolipin Biosynthesis CL(20:4(5Z,8Z,11Z,14Z)/18:1(9Z)/22:6(4Z,7Z,10Z,13Z,16Z,19Z)/22:6(4Z,7Z,10Z,13Z,16Z,19Z)) (SMP0079874); Cardiolipin Biosynthesis CL(20:4(5Z,8Z,11Z,14Z)/18:2(9Z,12Z)/18:2(9Z,12Z)/18:2(9Z,12Z)) (SMP0079875); Cardiolipin Biosynthesis CL(20:4(5Z,8Z,11Z,14Z)/18:2(9Z,12Z)/20:4(5Z,8Z,11Z,14Z)/18:2(9Z,12Z)) (SMP0079876); Cardiolipin Biosynthesis CL(20:4(5Z,8Z,11Z,14Z)/18:2(9Z,12Z)/20:4(5Z,8Z,11Z,14Z)/20:4(5Z,8Z,11Z,14Z)) (SMP0079877); Cardiolipin Biosynthesis CL(20:4(5Z,8Z,11Z,14Z)/18:2(9Z,12Z)/20:4(5Z,8Z,11Z,14Z)/22:5(4Z,7Z,10Z,13Z,16Z)) (SMP0079878); Cardiolipin Biosynthesis CL(20:4(5Z,8Z,11Z,14Z)/18:2(9Z,12Z)/20:4(5Z,8Z,11Z,14Z)/22:5(7Z,10Z,13Z,16Z,19Z)) (SMP0079879); Cardiolipin Biosynthesis CL(20:4(5Z,8Z,11Z,14Z)/18:2(9Z,12Z)/20:4(5Z,8Z,11Z,14Z)/22:6(4Z,7Z,10Z,13Z,16Z,19Z)) (SMP0079880); Cardiolipin Biosynthesis CL(20:4(5Z,8Z,11Z,14Z)/18:2(9Z,12Z)/22:5(4Z,7Z,10Z,13Z,16Z)/18:2(9Z,12Z)) (SMP0079881); Cardiolipin Biosynthesis CL(20:4(5Z,8Z,11Z,14Z)/18:2(9Z,12Z)/22:5(4Z,7Z,10Z,13Z,16Z)/20:4(5Z,8Z,11Z,14Z)) (SMP0079882); Cardiolipin Biosynthesis CL(20:4(5Z,8Z,11Z,14Z)/18:2(9Z,12Z)/22:5(4Z,7Z,10Z,13Z,16Z)/22:5(4Z,7Z,10Z,13Z,16Z)) (SMP0079883); Cardiolipin Biosynthesis CL(20:4(5Z,8Z,11Z,14Z)/18:2(9Z,12Z)/22:5(4Z,7Z,10Z,13Z,16Z)/22:5(7Z,10Z,13Z,16Z,19Z)) (SMP0079884); Cardiolipin Biosynthesis CL(20:4(5Z,8Z,11Z,14Z)/18:2(9Z,12Z)/22:5(7Z,10Z,13Z,16Z,19Z)/18:2(9Z,12Z)) (SMP0079885); Cardiolipin Biosynthesis CL(20:4(5Z,8Z,11Z,14Z)/18:2(9Z,12Z)/22:5(7Z,10Z,13Z,16Z,19Z)/20:4(5Z,8Z,11Z,14Z)) (SMP0079886); Cardiolipin Biosynthesis CL(20:4(5Z,8Z,11Z,14Z)/18:2(9Z,12Z)/22:5(7Z,10Z,13Z,16Z,19Z)/22:5(4Z,7Z,10Z,13Z,16Z)) (SMP0079887); Cardiolipin Biosynthesis CL(20:4(5Z,8Z,11Z,14Z)/18:2(9Z,12Z)/22:5(7Z,10Z,13Z,16Z,19Z)/22:5(7Z,10Z,13Z,16Z,19Z)) (SMP0079888); Cardiolipin Biosynthesis CL(20:4(5Z,8Z,11Z,14Z)/18:2(9Z,12Z)/22:6(4Z,7Z,10Z,13Z,16Z,19Z)/18:2(9Z,12Z)) (SMP0079889); Cardiolipin Biosynthesis CL(20:4(5Z,8Z,11Z,14Z)/18:2(9Z,12Z)/22:6(4Z,7Z,10Z,13Z,16Z,19Z)/20:4(5Z,8Z,11Z,14Z)) (SMP0079890); Cardiolipin Biosynthesis CL(20:4(5Z,8Z,11Z,14Z)/18:2(9Z,12Z)/22:6(4Z,7Z,10Z,13Z,16Z,19Z)/22:6(4Z,7Z,10Z,13Z,16Z,19Z)) (SMP0079891); Cardiolipin Biosynthesis CL(20:4(5Z,8Z,11Z,14Z)/20:1(11Z)/18:2(9Z,12Z)/18:2(9Z,12Z)) (SMP0079892); Cardiolipin Biosynthesis CL(20:4(5Z,8Z,11Z,14Z)/20:2(11Z,14Z)/18:2(9Z,12Z)/18:2(9Z,12Z)) (SMP0079893); Cardiolipin Biosynthesis CL(20:4(5Z,8Z,11Z,14Z)/20:3(5Z,8Z,11Z)/18:2(9Z,12Z)/16:1(9Z)) (SMP0079894); Cardiolipin Biosynthesis CL(20:4(5Z,8Z,11Z,14Z)/20:3(5Z,8Z,11Z)/18:2(9Z,12Z)/18:2(9Z,12Z)) (SMP0079895); Cardiolipin Biosynthesis CL(20:4(5Z,8Z,11Z,14Z)/20:3(8Z,11Z,14Z)/18:2(9Z,12Z)/16:1(9Z)) (SMP0079896); Cardiolipin Biosynthesis CL(20:4(5Z,8Z,11Z,14Z)/20:3(8Z,11Z,14Z)/18:2(9Z,12Z)/18:2(9Z,12Z)) (SMP0079897); Cardiolipin Biosynthesis CL(20:4(5Z,8Z,11Z,14Z)/20:4(5Z,8Z,11Z,14Z)/18:1(11Z)/18:1(11Z)) (SMP0079898); Cardiolipin Biosynthesis CL(20:4(5Z,8Z,11Z,14Z)/20:4(5Z,8Z,11Z,14Z)/18:1(9Z)/18:1(9Z)) (SMP0079899); Cardiolipin Biosynthesis CL(20:4(5Z,8Z,11Z,14Z)/20:4(5Z,8Z,11Z,14Z)/18:2(9Z,12Z)/16:0) (SMP0079900); Cardiolipin Biosynthesis CL(20:4(5Z,8Z,11Z,14Z)/20:4(5Z,8Z,11Z,14Z)/20:4(5Z,8Z,11Z,14Z)/20:4(5Z,8Z,11Z,14Z)) (SMP0079901); Cardiolipin Biosynthesis CL(20:4(5Z,8Z,11Z,14Z)/20:4(5Z,8Z,11Z,14Z)/20:4(5Z,8Z,11Z,14Z)/22:5(4Z,7Z,10Z,13Z,16Z)) (SMP0079902); Cardiolipin Biosynthesis CL(20:4(5Z,8Z,11Z,14Z)/20:4(5Z,8Z,11Z,14Z)/20:4(5Z,8Z,11Z,14Z)/22:5(7Z,10Z,13Z,16Z,19Z)) (SMP0079903); Cardiolipin Biosynthesis CL(20:4(5Z,8Z,11Z,14Z)/20:4(5Z,8Z,11Z,14Z)/20:4(5Z,8Z,11Z,14Z)/22:6(4Z,7Z,10Z,13Z,16Z,19Z)) (SMP0079904); Cardiolipin Biosynthesis CL(20:4(5Z,8Z,11Z,14Z)/20:4(5Z,8Z,11Z,14Z)/22:5(4Z,7Z,10Z,13Z,16Z)/16:0) (SMP0079905); Cardiolipin Biosynthesis CL(20:4(5Z,8Z,11Z,14Z)/20:4(5Z,8Z,11Z,14Z)/22:5(4Z,7Z,10Z,13Z,16Z)/16:1(9Z)) (SMP0079906); Cardiolipin Biosynthesis CL(20:4(5Z,8Z,11Z,14Z)/20:4(5Z,8Z,11Z,14Z)/22:5(4Z,7Z,10Z,13Z,16Z)/18:0) (SMP0079907); Cardiolipin Biosynthesis CL(20:4(5Z,8Z,11Z,14Z)/20:4(5Z,8Z,11Z,14Z)/22:5(4Z,7Z,10Z,13Z,16Z)/18:1(11Z)) (SMP0079908); Cardiolipin Biosynthesis CL(20:4(5Z,8Z,11Z,14Z)/20:4(5Z,8Z,11Z,14Z)/22:5(4Z,7Z,10Z,13Z,16Z)/18:1(9Z)) (SMP0079909); Cardiolipin Biosynthesis CL(20:4(5Z,8Z,11Z,14Z)/20:4(5Z,8Z,11Z,14Z)/22:5(4Z,7Z,10Z,13Z,16Z)/18:2(9Z,12Z)) (SMP0079910); Cardiolipin Biosynthesis CL(20:4(5Z,8Z,11Z,14Z)/20:4(5Z,8Z,11Z,14Z)/22:5(4Z,7Z,10Z,13Z,16Z)/20:4(5Z,8Z,11Z,14Z)) (SMP0079911); Cardiolipin Biosynthesis CL(20:4(5Z,8Z,11Z,14Z)/20:4(5Z,8Z,11Z,14Z)/22:5(4Z,7Z,10Z,13Z,16Z)/22:5(4Z,7Z,10Z,13Z,16Z)) (SMP0079912); Cardiolipin Biosynthesis CL(20:4(5Z,8Z,11Z,14Z)/20:4(5Z,8Z,11Z,14Z)/22:5(4Z,7Z,10Z,13Z,16Z)/22:5(7Z,10Z,13Z,16Z,19Z)) (SMP0079913); Cardiolipin Biosynthesis CL(20:4(5Z,8Z,11Z,14Z)/20:4(5Z,8Z,11Z,14Z)/22:5(4Z,7Z,10Z,13Z,16Z)/22:6(4Z,7Z,10Z,13Z,16Z,19Z)) (SMP0079914); Cardiolipin Biosynthesis CL(20:4(5Z,8Z,11Z,14Z)/20:4(5Z,8Z,11Z,14Z)/22:5(7Z,10Z,13Z,16Z,19Z)/16:0) (SMP0079915); Cardiolipin Biosynthesis CL(20:4(5Z,8Z,11Z,14Z)/20:4(5Z,8Z,11Z,14Z)/22:5(7Z,10Z,13Z,16Z,19Z)/16:1(9Z)) (SMP0079916); Cardiolipin Biosynthesis CL(20:4(5Z,8Z,11Z,14Z)/20:4(5Z,8Z,11Z,14Z)/22:5(7Z,10Z,13Z,16Z,19Z)/18:0) (SMP0079917); Cardiolipin Biosynthesis CL(20:4(5Z,8Z,11Z,14Z)/20:4(5Z,8Z,11Z,14Z)/22:5(7Z,10Z,13Z,16Z,19Z)/18:1(11Z)) (SMP0079918); Cardiolipin Biosynthesis CL(20:4(5Z,8Z,11Z,14Z)/20:4(5Z,8Z,11Z,14Z)/22:5(7Z,10Z,13Z,16Z,19Z)/18:1(9Z)) (SMP0079919); Cardiolipin Biosynthesis CL(20:4(5Z,8Z,11Z,14Z)/20:4(5Z,8Z,11Z,14Z)/22:5(7Z,10Z,13Z,16Z,19Z)/18:2(9Z,12Z)) (SMP0079920); Cardiolipin Biosynthesis CL(20:4(5Z,8Z,11Z,14Z)/20:4(5Z,8Z,11Z,14Z)/22:5(7Z,10Z,13Z,16Z,19Z)/20:4(5Z,8Z,11Z,14Z)) (SMP0079921); Cardiolipin Biosynthesis CL(20:4(5Z,8Z,11Z,14Z)/20:4(5Z,8Z,11Z,14Z)/22:5(7Z,10Z,13Z,16Z,19Z)/22:5(4Z,7Z,10Z,13Z,16Z)) (SMP0079922); Cardiolipin Biosynthesis CL(20:4(5Z,8Z,11Z,14Z)/20:4(5Z,8Z,11Z,14Z)/22:5(7Z,10Z,13Z,16Z,19Z)/22:5(7Z,10Z,13Z,16Z,19Z)) (SMP0079923); Cardiolipin Biosynthesis CL(20:4(5Z,8Z,11Z,14Z)/20:4(5Z,8Z,11Z,14Z)/22:5(7Z,10Z,13Z,16Z,19Z)/22:6(4Z,7Z,10Z,13Z,16Z,19Z)) (SMP0079924); Cardiolipin Biosynthesis CL(20:4(5Z,8Z,11Z,14Z)/20:4(5Z,8Z,11Z,14Z)/22:6(4Z,7Z,10Z,13Z,16Z,19Z)/16:0) (SMP0079925); Cardiolipin Biosynthesis CL(20:4(5Z,8Z,11Z,14Z)/20:4(5Z,8Z,11Z,14Z)/22:6(4Z,7Z,10Z,13Z,16Z,19Z)/16:1(9Z)) (SMP0079926); Cardiolipin Biosynthesis CL(20:4(5Z,8Z,11Z,14Z)/20:4(5Z,8Z,11Z,14Z)/22:6(4Z,7Z,10Z,13Z,16Z,19Z)/18:0) (SMP0079927); Cardiolipin Biosynthesis CL(20:4(5Z,8Z,11Z,14Z)/20:4(5Z,8Z,11Z,14Z)/22:6(4Z,7Z,10Z,13Z,16Z,19Z)/18:1(11Z)) (SMP0079928); Cardiolipin Biosynthesis CL(20:4(5Z,8Z,11Z,14Z)/20:4(5Z,8Z,11Z,14Z)/22:6(4Z,7Z,10Z,13Z,16Z,19Z)/18:1(9Z)) (SMP0079929); Cardiolipin Biosynthesis CL(20:4(5Z,8Z,11Z,14Z)/20:4(5Z,8Z,11Z,14Z)/22:6(4Z,7Z,10Z,13Z,16Z,19Z)/18:2(9Z,12Z)) (SMP0079930); Cardiolipin Biosynthesis CL(20:4(5Z,8Z,11Z,14Z)/20:4(5Z,8Z,11Z,14Z)/22:6(4Z,7Z,10Z,13Z,16Z,19Z)/20:4(5Z,8Z,11Z,14Z)) (SMP0079931); Cardiolipin Biosynthesis CL(20:4(5Z,8Z,11Z,14Z)/20:4(5Z,8Z,11Z,14Z)/22:6(4Z,7Z,10Z,13Z,16Z,19Z)/22:5(4Z,7Z,10Z,13Z,16Z)) (SMP0079932); Cardiolipin Biosynthesis CL(20:4(5Z,8Z,11Z,14Z)/20:4(5Z,8Z,11Z,14Z)/22:6(4Z,7Z,10Z,13Z,16Z,19Z)/22:5(7Z,10Z,13Z,16Z,19Z)) (SMP0079933); Cardiolipin Biosynthesis CL(20:4(5Z,8Z,11Z,14Z)/20:4(5Z,8Z,11Z,14Z)/22:6(4Z,7Z,10Z,13Z,16Z,19Z)/22:6(4Z,7Z,10Z,13Z,16Z,19Z)) (SMP0079934); Cardiolipin Biosynthesis CL(20:4(5Z,8Z,11Z,14Z)/20:4(8Z,11Z,14Z,17Z)/18:2(9Z,12Z)/16:0) (SMP0079935); Cardiolipin Biosynthesis CL(20:4(5Z,8Z,11Z,14Z)/22:5(4Z,7Z,10Z,13Z,16Z)/20:4(5Z,8Z,11Z,14Z)/22:5(4Z,7Z,10Z,13Z,16Z)) (SMP0079936); Cardiolipin Biosynthesis CL(20:4(5Z,8Z,11Z,14Z)/22:5(4Z,7Z,10Z,13Z,16Z)/20:4(5Z,8Z,11Z,14Z)/22:5(7Z,10Z,13Z,16Z,19Z)) (SMP0079937); Cardiolipin Biosynthesis CL(20:4(5Z,8Z,11Z,14Z)/22:5(4Z,7Z,10Z,13Z,16Z)/20:4(5Z,8Z,11Z,14Z)/22:6(4Z,7Z,10Z,13Z,16Z,19Z)) (SMP0079938); Cardiolipin Biosynthesis CL(20:4(5Z,8Z,11Z,14Z)/22:5(4Z,7Z,10Z,13Z,16Z)/22:5(4Z,7Z,10Z,13Z,16Z)/16:0) (SMP0079939); Cardiolipin Biosynthesis CL(20:4(5Z,8Z,11Z,14Z)/22:5(4Z,7Z,10Z,13Z,16Z)/22:5(4Z,7Z,10Z,13Z,16Z)/16:1(9Z)) (SMP0079940); Cardiolipin Biosynthesis CL(20:4(5Z,8Z,11Z,14Z)/22:5(4Z,7Z,10Z,13Z,16Z)/22:5(4Z,7Z,10Z,13Z,16Z)/18:0) (SMP0079941); Cardiolipin Biosynthesis CL(20:4(5Z,8Z,11Z,14Z)/22:5(4Z,7Z,10Z,13Z,16Z)/22:5(4Z,7Z,10Z,13Z,16Z)/18:1(11Z)) (SMP0079942); Cardiolipin Biosynthesis CL(20:4(5Z,8Z,11Z,14Z)/22:5(4Z,7Z,10Z,13Z,16Z)/22:5(4Z,7Z,10Z,13Z,16Z)/18:1(9Z)) (SMP0079943); Cardiolipin Biosynthesis CL(20:4(5Z,8Z,11Z,14Z)/22:5(4Z,7Z,10Z,13Z,16Z)/22:5(4Z,7Z,10Z,13Z,16Z)/18:2(9Z,12Z)) (SMP0079944); Cardiolipin Biosynthesis CL(20:4(5Z,8Z,11Z,14Z)/22:5(4Z,7Z,10Z,13Z,16Z)/22:5(4Z,7Z,10Z,13Z,16Z)/20:4(5Z,8Z,11Z,14Z)) (SMP0079945); Cardiolipin Biosynthesis CL(20:4(5Z,8Z,11Z,14Z)/22:5(4Z,7Z,10Z,13Z,16Z)/22:5(4Z,7Z,10Z,13Z,16Z)/22:5(4Z,7Z,10Z,13Z,16Z)) (SMP0079946); Cardiolipin Biosynthesis CL(20:4(5Z,8Z,11Z,14Z)/22:5(4Z,7Z,10Z,13Z,16Z)/22:5(4Z,7Z,10Z,13Z,16Z)/22:5(7Z,10Z,13Z,16Z,19Z)) (SMP0079947); Cardiolipin Biosynthesis CL(20:4(5Z,8Z,11Z,14Z)/22:5(4Z,7Z,10Z,13Z,16Z)/22:5(4Z,7Z,10Z,13Z,16Z)/22:6(4Z,7Z,10Z,13Z,16Z,19Z)) (SMP0079948); Cardiolipin Biosynthesis CL(20:4(5Z,8Z,11Z,14Z)/22:5(4Z,7Z,10Z,13Z,16Z)/22:5(7Z,10Z,13Z,16Z,19Z)/16:0) (SMP0079949); Cardiolipin Biosynthesis CL(20:4(5Z,8Z,11Z,14Z)/22:5(4Z,7Z,10Z,13Z,16Z)/22:5(7Z,10Z,13Z,16Z,19Z)/16:1(9Z)) (SMP0079950); Cardiolipin Biosynthesis CL(20:4(5Z,8Z,11Z,14Z)/22:5(4Z,7Z,10Z,13Z,16Z)/22:5(7Z,10Z,13Z,16Z,19Z)/18:0) (SMP0079951); Cardiolipin Biosynthesis CL(20:4(5Z,8Z,11Z,14Z)/22:5(4Z,7Z,10Z,13Z,16Z)/22:5(7Z,10Z,13Z,16Z,19Z)/18:1(11Z)) (SMP0079952); Cardiolipin Biosynthesis CL(20:4(5Z,8Z,11Z,14Z)/22:5(4Z,7Z,10Z,13Z,16Z)/22:5(7Z,10Z,13Z,16Z,19Z)/18:1(9Z)) (SMP0079953); Cardiolipin Biosynthesis CL(20:4(5Z,8Z,11Z,14Z)/22:5(4Z,7Z,10Z,13Z,16Z)/22:5(7Z,10Z,13Z,16Z,19Z)/18:2(9Z,12Z)) (SMP0079954); Cardiolipin Biosynthesis CL(20:4(5Z,8Z,11Z,14Z)/22:5(4Z,7Z,10Z,13Z,16Z)/22:5(7Z,10Z,13Z,16Z,19Z)/20:4(5Z,8Z,11Z,14Z)) (SMP0079955); Cardiolipin Biosynthesis CL(20:4(5Z,8Z,11Z,14Z)/22:5(4Z,7Z,10Z,13Z,16Z)/22:5(7Z,10Z,13Z,16Z,19Z)/22:5(4Z,7Z,10Z,13Z,16Z)) (SMP0079956); Cardiolipin Biosynthesis CL(20:4(5Z,8Z,11Z,14Z)/22:5(4Z,7Z,10Z,13Z,16Z)/22:5(7Z,10Z,13Z,16Z,19Z)/22:5(7Z,10Z,13Z,16Z,19Z)) (SMP0079957); Cardiolipin Biosynthesis CL(20:4(5Z,8Z,11Z,14Z)/22:5(4Z,7Z,10Z,13Z,16Z)/22:5(7Z,10Z,13Z,16Z,19Z)/22:6(4Z,7Z,10Z,13Z,16Z,19Z)) (SMP0079958); Cardiolipin Biosynthesis CL(20:4(5Z,8Z,11Z,14Z)/22:5(4Z,7Z,10Z,13Z,16Z)/22:6(4Z,7Z,10Z,13Z,16Z,19Z)/20:4(5Z,8Z,11Z,14Z)) (SMP0079959); Cardiolipin Biosynthesis CL(20:4(5Z,8Z,11Z,14Z)/22:5(4Z,7Z,10Z,13Z,16Z)/22:6(4Z,7Z,10Z,13Z,16Z,19Z)/22:5(4Z,7Z,10Z,13Z,16Z)) (SMP0079960); Cardiolipin Biosynthesis CL(20:4(5Z,8Z,11Z,14Z)/22:5(4Z,7Z,10Z,13Z,16Z)/22:6(4Z,7Z,10Z,13Z,16Z,19Z)/22:5(7Z,10Z,13Z,16Z,19Z)) (SMP0079961); Cardiolipin Biosynthesis CL(20:4(5Z,8Z,11Z,14Z)/22:5(4Z,7Z,10Z,13Z,16Z)/22:6(4Z,7Z,10Z,13Z,16Z,19Z)/22:6(4Z,7Z,10Z,13Z,16Z,19Z)) (SMP0079962); Cardiolipin Biosynthesis CL(20:4(5Z,8Z,11Z,14Z)/22:5(7Z,10Z,13Z,16Z,19Z)/20:4(5Z,8Z,11Z,14Z)/22:5(7Z,10Z,13Z,16Z,19Z)) (SMP0079963); Cardiolipin Biosynthesis CL(20:4(5Z,8Z,11Z,14Z)/22:5(7Z,10Z,13Z,16Z,19Z)/20:4(5Z,8Z,11Z,14Z)/22:6(4Z,7Z,10Z,13Z,16Z,19Z)) (SMP0079964); Cardiolipin Biosynthesis CL(20:4(5Z,8Z,11Z,14Z)/22:5(7Z,10Z,13Z,16Z,19Z)/22:5(4Z,7Z,10Z,13Z,16Z)/16:0) (SMP0079965); Cardiolipin Biosynthesis CL(20:4(5Z,8Z,11Z,14Z)/22:5(7Z,10Z,13Z,16Z,19Z)/22:5(4Z,7Z,10Z,13Z,16Z)/16:1(9Z)) (SMP0079966); Cardiolipin Biosynthesis CL(20:4(5Z,8Z,11Z,14Z)/22:5(7Z,10Z,13Z,16Z,19Z)/22:5(4Z,7Z,10Z,13Z,16Z)/18:0) (SMP0079967); Cardiolipin Biosynthesis CL(20:4(5Z,8Z,11Z,14Z)/22:5(7Z,10Z,13Z,16Z,19Z)/22:5(4Z,7Z,10Z,13Z,16Z)/18:1(11Z)) (SMP0079968); Cardiolipin Biosynthesis CL(20:4(5Z,8Z,11Z,14Z)/22:5(7Z,10Z,13Z,16Z,19Z)/22:5(4Z,7Z,10Z,13Z,16Z)/18:1(9Z)) (SMP0079969); Cardiolipin Biosynthesis CL(20:4(5Z,8Z,11Z,14Z)/22:5(7Z,10Z,13Z,16Z,19Z)/22:5(4Z,7Z,10Z,13Z,16Z)/18:2(9Z,12Z)) (SMP0079970); Cardiolipin Biosynthesis CL(20:4(5Z,8Z,11Z,14Z)/22:5(7Z,10Z,13Z,16Z,19Z)/22:5(4Z,7Z,10Z,13Z,16Z)/20:4(5Z,8Z,11Z,14Z)) (SMP0079971); Cardiolipin Biosynthesis CL(20:4(5Z,8Z,11Z,14Z)/22:5(7Z,10Z,13Z,16Z,19Z)/22:5(4Z,7Z,10Z,13Z,16Z)/22:5(4Z,7Z,10Z,13Z,16Z)) (SMP0079972); Cardiolipin Biosynthesis CL(20:4(5Z,8Z,11Z,14Z)/22:5(7Z,10Z,13Z,16Z,19Z)/22:5(4Z,7Z,10Z,13Z,16Z)/22:5(7Z,10Z,13Z,16Z,19Z)) (SMP0079973); Cardiolipin Biosynthesis CL(20:4(5Z,8Z,11Z,14Z)/22:5(7Z,10Z,13Z,16Z,19Z)/22:5(4Z,7Z,10Z,13Z,16Z)/22:6(4Z,7Z,10Z,13Z,16Z,19Z)) (SMP0079974); Cardiolipin Biosynthesis CL(20:4(5Z,8Z,11Z,14Z)/22:5(7Z,10Z,13Z,16Z,19Z)/22:5(7Z,10Z,13Z,16Z,19Z)/16:0) (SMP0079975); Cardiolipin Biosynthesis CL(20:4(5Z,8Z,11Z,14Z)/22:5(7Z,10Z,13Z,16Z,19Z)/22:5(7Z,10Z,13Z,16Z,19Z)/16:1(9Z)) (SMP0079976); Cardiolipin Biosynthesis CL(20:4(5Z,8Z,11Z,14Z)/22:5(7Z,10Z,13Z,16Z,19Z)/22:5(7Z,10Z,13Z,16Z,19Z)/18:0) (SMP0079977); Cardiolipin Biosynthesis CL(20:4(5Z,8Z,11Z,14Z)/22:5(7Z,10Z,13Z,16Z,19Z)/22:5(7Z,10Z,13Z,16Z,19Z)/18:1(11Z)) (SMP0079978); Cardiolipin Biosynthesis CL(20:4(5Z,8Z,11Z,14Z)/22:5(7Z,10Z,13Z,16Z,19Z)/22:5(7Z,10Z,13Z,16Z,19Z)/18:1(9Z)) (SMP0079979); Cardiolipin Biosynthesis CL(20:4(5Z,8Z,11Z,14Z)/22:5(7Z,10Z,13Z,16Z,19Z)/22:5(7Z,10Z,13Z,16Z,19Z)/18:2(9Z,12Z)) (SMP0079980); Cardiolipin Biosynthesis CL(20:4(5Z,8Z,11Z,14Z)/22:5(7Z,10Z,13Z,16Z,19Z)/22:5(7Z,10Z,13Z,16Z,19Z)/20:4(5Z,8Z,11Z,14Z)) (SMP0079981); Cardiolipin Biosynthesis CL(20:4(5Z,8Z,11Z,14Z)/22:5(7Z,10Z,13Z,16Z,19Z)/22:5(7Z,10Z,13Z,16Z,19Z)/22:5(4Z,7Z,10Z,13Z,16Z)) (SMP0079982); Cardiolipin Biosynthesis CL(20:4(5Z,8Z,11Z,14Z)/22:5(7Z,10Z,13Z,16Z,19Z)/22:5(7Z,10Z,13Z,16Z,19Z)/22:5(7Z,10Z,13Z,16Z,19Z)) (SMP0079983); Cardiolipin Biosynthesis CL(20:4(5Z,8Z,11Z,14Z)/22:5(7Z,10Z,13Z,16Z,19Z)/22:5(7Z,10Z,13Z,16Z,19Z)/22:6(4Z,7Z,10Z,13Z,16Z,19Z)) (SMP0079984); Cardiolipin Biosynthesis CL(20:4(5Z,8Z,11Z,14Z)/22:5(7Z,10Z,13Z,16Z,19Z)/22:6(4Z,7Z,10Z,13Z,16Z,19Z)/20:4(5Z,8Z,11Z,14Z)) (SMP0079985); Cardiolipin Biosynthesis CL(20:4(5Z,8Z,11Z,14Z)/22:5(7Z,10Z,13Z,16Z,19Z)/22:6(4Z,7Z,10Z,13Z,16Z,19Z)/22:5(4Z,7Z,10Z,13Z,16Z)) (SMP0079986); Cardiolipin Biosynthesis CL(20:4(5Z,8Z,11Z,14Z)/22:5(7Z,10Z,13Z,16Z,19Z)/22:6(4Z,7Z,10Z,13Z,16Z,19Z)/22:5(7Z,10Z,13Z,16Z,19Z)) (SMP0079987); Cardiolipin Biosynthesis CL(20:4(5Z,8Z,11Z,14Z)/22:5(7Z,10Z,13Z,16Z,19Z)/22:6(4Z,7Z,10Z,13Z,16Z,19Z)/22:6(4Z,7Z,10Z,13Z,16Z,19Z)) (SMP0079988); Cardiolipin Biosynthesis CL(20:4(5Z,8Z,11Z,14Z)/22:6(4Z,7Z,10Z,13Z,16Z,19Z)/20:4(5Z,8Z,11Z,14Z)/22:6(4Z,7Z,10Z,13Z,16Z,19Z)) (SMP0079989); Cardiolipin Biosynthesis CL(20:4(5Z,8Z,11Z,14Z)/22:6(4Z,7Z,10Z,13Z,16Z,19Z)/22:5(4Z,7Z,10Z,13Z,16Z)/20:4(5Z,8Z,11Z,14Z)) (SMP0079990); Cardiolipin Biosynthesis CL(20:4(5Z,8Z,11Z,14Z)/22:6(4Z,7Z,10Z,13Z,16Z,19Z)/22:5(4Z,7Z,10Z,13Z,16Z)/22:5(4Z,7Z,10Z,13Z,16Z)) (SMP0079991); Cardiolipin Biosynthesis CL(20:4(5Z,8Z,11Z,14Z)/22:6(4Z,7Z,10Z,13Z,16Z,19Z)/22:5(4Z,7Z,10Z,13Z,16Z)/22:5(7Z,10Z,13Z,16Z,19Z)) (SMP0079992); Cardiolipin Biosynthesis CL(20:4(5Z,8Z,11Z,14Z)/22:6(4Z,7Z,10Z,13Z,16Z,19Z)/22:5(4Z,7Z,10Z,13Z,16Z)/22:6(4Z,7Z,10Z,13Z,16Z,19Z)) (SMP0079993); Cardiolipin Biosynthesis CL(20:4(5Z,8Z,11Z,14Z)/22:6(4Z,7Z,10Z,13Z,16Z,19Z)/22:5(7Z,10Z,13Z,16Z,19Z)/20:4(5Z,8Z,11Z,14Z)) (SMP0079994); Cardiolipin Biosynthesis CL(20:4(5Z,8Z,11Z,14Z)/22:6(4Z,7Z,10Z,13Z,16Z,19Z)/22:5(7Z,10Z,13Z,16Z,19Z)/22:5(4Z,7Z,10Z,13Z,16Z)) (SMP0079995); Cardiolipin Biosynthesis CL(20:4(5Z,8Z,11Z,14Z)/22:6(4Z,7Z,10Z,13Z,16Z,19Z)/22:5(7Z,10Z,13Z,16Z,19Z)/22:5(7Z,10Z,13Z,16Z,19Z)) (SMP0079996); Cardiolipin Biosynthesis CL(20:4(5Z,8Z,11Z,14Z)/22:6(4Z,7Z,10Z,13Z,16Z,19Z)/22:5(7Z,10Z,13Z,16Z,19Z)/22:6(4Z,7Z,10Z,13Z,16Z,19Z)) (SMP0079997); Cardiolipin Biosynthesis CL(20:4(5Z,8Z,11Z,14Z)/22:6(4Z,7Z,10Z,13Z,16Z,19Z)/22:6(4Z,7Z,10Z,13Z,16Z,19Z)/16:0) (SMP0079998); Cardiolipin Biosynthesis CL(20:4(5Z,8Z,11Z,14Z)/22:6(4Z,7Z,10Z,13Z,16Z,19Z)/22:6(4Z,7Z,10Z,13Z,16Z,19Z)/16:1(9Z)) (SMP0079999); Cardiolipin Biosynthesis CL(20:4(5Z,8Z,11Z,14Z)/22:6(4Z,7Z,10Z,13Z,16Z,19Z)/22:6(4Z,7Z,10Z,13Z,16Z,19Z)/18:0) (SMP0080000); Cardiolipin Biosynthesis CL(20:4(5Z,8Z,11Z,14Z)/22:6(4Z,7Z,10Z,13Z,16Z,19Z)/22:6(4Z,7Z,10Z,13Z,16Z,19Z)/18:1(11Z)) (SMP0080001); Cardiolipin Biosynthesis CL(20:4(5Z,8Z,11Z,14Z)/22:6(4Z,7Z,10Z,13Z,16Z,19Z)/22:6(4Z,7Z,10Z,13Z,16Z,19Z)/18:1(9Z)) (SMP0080002); Cardiolipin Biosynthesis CL(20:4(5Z,8Z,11Z,14Z)/22:6(4Z,7Z,10Z,13Z,16Z,19Z)/22:6(4Z,7Z,10Z,13Z,16Z,19Z)/18:2(9Z,12Z)) (SMP0080003); Cardiolipin Biosynthesis CL(20:4(5Z,8Z,11Z,14Z)/22:6(4Z,7Z,10Z,13Z,16Z,19Z)/22:6(4Z,7Z,10Z,13Z,16Z,19Z)/20:4(5Z,8Z,11Z,14Z)) (SMP0080004); Cardiolipin Biosynthesis CL(20:4(5Z,8Z,11Z,14Z)/22:6(4Z,7Z,10Z,13Z,16Z,19Z)/22:6(4Z,7Z,10Z,13Z,16Z,19Z)/22:5(4Z,7Z,10Z,13Z,16Z)) (SMP0080005); Cardiolipin Biosynthesis CL(20:4(5Z,8Z,11Z,14Z)/22:6(4Z,7Z,10Z,13Z,16Z,19Z)/22:6(4Z,7Z,10Z,13Z,16Z,19Z)/22:5(7Z,10Z,13Z,16Z,19Z)) (SMP0080006); Cardiolipin Biosynthesis CL(20:4(5Z,8Z,11Z,14Z)/22:6(4Z,7Z,10Z,13Z,16Z,19Z)/22:6(4Z,7Z,10Z,13Z,16Z,19Z)/22:6(4Z,7Z,10Z,13Z,16Z,19Z)) (SMP0080007); Cardiolipin Biosynthesis CL(20:4(8Z,11Z,14Z,17Z)/18:2(9Z,12Z)/18:2(9Z,12Z)/18:2(9Z,12Z)) (SMP0080008); Cardiolipin Biosynthesis CL(20:4(8Z,11Z,14Z,17Z)/20:1(11Z)/18:2(9Z,12Z)/18:2(9Z,12Z)) (SMP0080009); Cardiolipin Biosynthesis CL(20:4(8Z,11Z,14Z,17Z)/20:2(11Z,14Z)/18:2(9Z,12Z)/18:2(9Z,12Z)) (SMP0080010); Cardiolipin Biosynthesis CL(20:4(8Z,11Z,14Z,17Z)/20:3(5Z,8Z,11Z)/18:2(9Z,12Z)/16:1(9Z)) (SMP0080011); Cardiolipin Biosynthesis CL(20:4(8Z,11Z,14Z,17Z)/20:3(5Z,8Z,11Z)/18:2(9Z,12Z)/18:2(9Z,12Z)) (SMP0080012); Cardiolipin Biosynthesis CL(20:4(8Z,11Z,14Z,17Z)/20:3(8Z,11Z,14Z)/18:2(9Z,12Z)/16:1(9Z)) (SMP0080013); Cardiolipin Biosynthesis CL(20:4(8Z,11Z,14Z,17Z)/20:3(8Z,11Z,14Z)/18:2(9Z,12Z)/18:2(9Z,12Z)) (SMP0080014); Cardiolipin Biosynthesis CL(20:4(8Z,11Z,14Z,17Z)/20:4(5Z,8Z,11Z,14Z)/18:2(9Z,12Z)/16:0) (SMP0080015); Cardiolipin Biosynthesis CL(20:4(8Z,11Z,14Z,17Z)/20:4(8Z,11Z,14Z,17Z)/18:1(11Z)/18:1(11Z)) (SMP0080016); Cardiolipin Biosynthesis CL(20:4(8Z,11Z,14Z,17Z)/20:4(8Z,11Z,14Z,17Z)/18:1(9Z)/18:1(9Z)) (SMP0080017); Cardiolipin Biosynthesis CL(20:4(8Z,11Z,14Z,17Z)/20:4(8Z,11Z,14Z,17Z)/18:2(9Z,12Z)/16:0) (SMP0080018); Cardiolipin Biosynthesis CL(22:5(4Z,7Z,10Z,13Z,16Z)/16:0/22:5(4Z,7Z,10Z,13Z,16Z)/16:0) (SMP0080019); Cardiolipin Biosynthesis CL(22:5(4Z,7Z,10Z,13Z,16Z)/16:0/22:5(4Z,7Z,10Z,13Z,16Z)/16:1(9Z)) (SMP0080020); Cardiolipin Biosynthesis CL(22:5(4Z,7Z,10Z,13Z,16Z)/16:0/22:5(4Z,7Z,10Z,13Z,16Z)/18:0) (SMP0080021); Cardiolipin Biosynthesis CL(22:5(4Z,7Z,10Z,13Z,16Z)/16:0/22:5(4Z,7Z,10Z,13Z,16Z)/18:1(11Z)) (SMP0080022); Cardiolipin Biosynthesis CL(22:5(4Z,7Z,10Z,13Z,16Z)/16:0/22:5(4Z,7Z,10Z,13Z,16Z)/18:1(9Z)) (SMP0080023); Cardiolipin Biosynthesis CL(22:5(4Z,7Z,10Z,13Z,16Z)/16:0/22:5(4Z,7Z,10Z,13Z,16Z)/18:2(9Z,12Z)) (SMP0080024); Cardiolipin Biosynthesis CL(22:5(4Z,7Z,10Z,13Z,16Z)/16:0/22:5(4Z,7Z,10Z,13Z,16Z)/20:4(5Z,8Z,11Z,14Z)) (SMP0080025); Cardiolipin Biosynthesis CL(22:5(4Z,7Z,10Z,13Z,16Z)/16:0/22:5(4Z,7Z,10Z,13Z,16Z)/22:5(4Z,7Z,10Z,13Z,16Z)) (SMP0080026); Cardiolipin Biosynthesis CL(22:5(4Z,7Z,10Z,13Z,16Z)/16:0/22:5(4Z,7Z,10Z,13Z,16Z)/22:5(7Z,10Z,13Z,16Z,19Z)) (SMP0080027); Cardiolipin Biosynthesis CL(22:5(4Z,7Z,10Z,13Z,16Z)/16:0/22:5(4Z,7Z,10Z,13Z,16Z)/22:6(4Z,7Z,10Z,13Z,16Z,19Z)) (SMP0080028); Cardiolipin Biosynthesis CL(22:5(4Z,7Z,10Z,13Z,16Z)/16:0/22:5(7Z,10Z,13Z,16Z,19Z)/16:0) (SMP0080029); Cardiolipin Biosynthesis CL(22:5(4Z,7Z,10Z,13Z,16Z)/16:0/22:5(7Z,10Z,13Z,16Z,19Z)/16:1(9Z)) (SMP0080030); Cardiolipin Biosynthesis CL(22:5(4Z,7Z,10Z,13Z,16Z)/16:0/22:5(7Z,10Z,13Z,16Z,19Z)/18:0) (SMP0080031); Cardiolipin Biosynthesis CL(22:5(4Z,7Z,10Z,13Z,16Z)/16:0/22:5(7Z,10Z,13Z,16Z,19Z)/18:1(11Z)) (SMP0080032); Cardiolipin Biosynthesis CL(22:5(4Z,7Z,10Z,13Z,16Z)/16:0/22:5(7Z,10Z,13Z,16Z,19Z)/18:1(9Z)) (SMP0080033); Cardiolipin Biosynthesis CL(22:5(4Z,7Z,10Z,13Z,16Z)/16:0/22:5(7Z,10Z,13Z,16Z,19Z)/18:2(9Z,12Z)) (SMP0080034); Cardiolipin Biosynthesis CL(22:5(4Z,7Z,10Z,13Z,16Z)/16:0/22:5(7Z,10Z,13Z,16Z,19Z)/20:4(5Z,8Z,11Z,14Z)) (SMP0080035); Cardiolipin Biosynthesis CL(22:5(4Z,7Z,10Z,13Z,16Z)/16:0/22:5(7Z,10Z,13Z,16Z,19Z)/22:5(4Z,7Z,10Z,13Z,16Z)) (SMP0080036); Cardiolipin Biosynthesis CL(22:5(4Z,7Z,10Z,13Z,16Z)/16:0/22:5(7Z,10Z,13Z,16Z,19Z)/22:5(7Z,10Z,13Z,16Z,19Z)) (SMP0080037); Cardiolipin Biosynthesis CL(22:5(4Z,7Z,10Z,13Z,16Z)/16:0/22:5(7Z,10Z,13Z,16Z,19Z)/22:6(4Z,7Z,10Z,13Z,16Z,19Z)) (SMP0080038); Cardiolipin Biosynthesis CL(22:5(4Z,7Z,10Z,13Z,16Z)/16:0/22:6(4Z,7Z,10Z,13Z,16Z,19Z)/16:0) (SMP0080039); Cardiolipin Biosynthesis CL(22:5(4Z,7Z,10Z,13Z,16Z)/16:0/22:6(4Z,7Z,10Z,13Z,16Z,19Z)/22:5(4Z,7Z,10Z,13Z,16Z)) (SMP0080040); Cardiolipin Biosynthesis CL(22:5(4Z,7Z,10Z,13Z,16Z)/16:0/22:6(4Z,7Z,10Z,13Z,16Z,19Z)/22:5(7Z,10Z,13Z,16Z,19Z)) (SMP0080041); Cardiolipin Biosynthesis CL(22:5(4Z,7Z,10Z,13Z,16Z)/16:0/22:6(4Z,7Z,10Z,13Z,16Z,19Z)/22:6(4Z,7Z,10Z,13Z,16Z,19Z)) (SMP0080042); Cardiolipin Biosynthesis CL(22:5(4Z,7Z,10Z,13Z,16Z)/16:1(9Z)/22:5(4Z,7Z,10Z,13Z,16Z)/16:1(9Z)) (SMP0080043); Cardiolipin Biosynthesis CL(22:5(4Z,7Z,10Z,13Z,16Z)/16:1(9Z)/22:5(4Z,7Z,10Z,13Z,16Z)/18:1(11Z)) (SMP0080044); Cardiolipin Biosynthesis CL(22:5(4Z,7Z,10Z,13Z,16Z)/16:1(9Z)/22:5(4Z,7Z,10Z,13Z,16Z)/18:1(9Z)) (SMP0080045); Cardiolipin Biosynthesis CL(22:5(4Z,7Z,10Z,13Z,16Z)/16:1(9Z)/22:5(4Z,7Z,10Z,13Z,16Z)/18:2(9Z,12Z)) (SMP0080046); Cardiolipin Biosynthesis CL(22:5(4Z,7Z,10Z,13Z,16Z)/16:1(9Z)/22:5(4Z,7Z,10Z,13Z,16Z)/20:4(5Z,8Z,11Z,14Z)) (SMP0080047); Cardiolipin Biosynthesis CL(22:5(4Z,7Z,10Z,13Z,16Z)/16:1(9Z)/22:5(4Z,7Z,10Z,13Z,16Z)/22:5(4Z,7Z,10Z,13Z,16Z)) (SMP0080048); Cardiolipin Biosynthesis CL(22:5(4Z,7Z,10Z,13Z,16Z)/16:1(9Z)/22:5(4Z,7Z,10Z,13Z,16Z)/22:5(7Z,10Z,13Z,16Z,19Z)) (SMP0080049); Cardiolipin Biosynthesis CL(22:5(4Z,7Z,10Z,13Z,16Z)/16:1(9Z)/22:5(4Z,7Z,10Z,13Z,16Z)/22:6(4Z,7Z,10Z,13Z,16Z,19Z)) (SMP0080050); Cardiolipin Biosynthesis CL(22:5(4Z,7Z,10Z,13Z,16Z)/16:1(9Z)/22:5(7Z,10Z,13Z,16Z,19Z)/16:0) (SMP0080051); Cardiolipin Biosynthesis CL(22:5(4Z,7Z,10Z,13Z,16Z)/16:1(9Z)/22:5(7Z,10Z,13Z,16Z,19Z)/16:1(9Z)) (SMP0080052); Cardiolipin Biosynthesis CL(22:5(4Z,7Z,10Z,13Z,16Z)/16:1(9Z)/22:5(7Z,10Z,13Z,16Z,19Z)/18:0) (SMP0080053); Cardiolipin Biosynthesis CL(22:5(4Z,7Z,10Z,13Z,16Z)/16:1(9Z)/22:5(7Z,10Z,13Z,16Z,19Z)/18:1(11Z)) (SMP0080054); Cardiolipin Biosynthesis CL(22:5(4Z,7Z,10Z,13Z,16Z)/16:1(9Z)/22:5(7Z,10Z,13Z,16Z,19Z)/18:1(9Z)) (SMP0080055); Cardiolipin Biosynthesis CL(22:5(4Z,7Z,10Z,13Z,16Z)/16:1(9Z)/22:5(7Z,10Z,13Z,16Z,19Z)/18:2(9Z,12Z)) (SMP0080056); Cardiolipin Biosynthesis CL(22:5(4Z,7Z,10Z,13Z,16Z)/16:1(9Z)/22:5(7Z,10Z,13Z,16Z,19Z)/20:4(5Z,8Z,11Z,14Z)) (SMP0080057); Cardiolipin Biosynthesis CL(22:5(4Z,7Z,10Z,13Z,16Z)/16:1(9Z)/22:5(7Z,10Z,13Z,16Z,19Z)/22:5(4Z,7Z,10Z,13Z,16Z)) (SMP0080058); Cardiolipin Biosynthesis CL(22:5(4Z,7Z,10Z,13Z,16Z)/16:1(9Z)/22:5(7Z,10Z,13Z,16Z,19Z)/22:5(7Z,10Z,13Z,16Z,19Z)) (SMP0080059); Cardiolipin Biosynthesis CL(22:5(4Z,7Z,10Z,13Z,16Z)/16:1(9Z)/22:5(7Z,10Z,13Z,16Z,19Z)/22:6(4Z,7Z,10Z,13Z,16Z,19Z)) (SMP0080060); Cardiolipin Biosynthesis CL(22:5(4Z,7Z,10Z,13Z,16Z)/16:1(9Z)/22:6(4Z,7Z,10Z,13Z,16Z,19Z)/16:1(9Z)) (SMP0080061); Cardiolipin Biosynthesis CL(22:5(4Z,7Z,10Z,13Z,16Z)/16:1(9Z)/22:6(4Z,7Z,10Z,13Z,16Z,19Z)/22:5(4Z,7Z,10Z,13Z,16Z)) (SMP0080062); Cardiolipin Biosynthesis CL(22:5(4Z,7Z,10Z,13Z,16Z)/16:1(9Z)/22:6(4Z,7Z,10Z,13Z,16Z,19Z)/22:5(7Z,10Z,13Z,16Z,19Z)) (SMP0080063); Cardiolipin Biosynthesis CL(22:5(4Z,7Z,10Z,13Z,16Z)/16:1(9Z)/22:6(4Z,7Z,10Z,13Z,16Z,19Z)/22:6(4Z,7Z,10Z,13Z,16Z,19Z)) (SMP0080064); Cardiolipin Biosynthesis CL(22:5(4Z,7Z,10Z,13Z,16Z)/18:0/22:5(4Z,7Z,10Z,13Z,16Z)/16:1(9Z)) (SMP0080065); Cardiolipin Biosynthesis CL(22:5(4Z,7Z,10Z,13Z,16Z)/18:0/22:5(4Z,7Z,10Z,13Z,16Z)/18:0) (SMP0080066); Cardiolipin Biosynthesis CL(22:5(4Z,7Z,10Z,13Z,16Z)/18:0/22:5(4Z,7Z,10Z,13Z,16Z)/18:1(11Z)) (SMP0080067); Cardiolipin Biosynthesis CL(22:5(4Z,7Z,10Z,13Z,16Z)/18:0/22:5(4Z,7Z,10Z,13Z,16Z)/18:1(9Z)) (SMP0080068); Cardiolipin Biosynthesis CL(22:5(4Z,7Z,10Z,13Z,16Z)/18:0/22:5(4Z,7Z,10Z,13Z,16Z)/18:2(9Z,12Z)) (SMP0080069); Cardiolipin Biosynthesis CL(22:5(4Z,7Z,10Z,13Z,16Z)/18:0/22:5(4Z,7Z,10Z,13Z,16Z)/20:4(5Z,8Z,11Z,14Z)) (SMP0080070); Cardiolipin Biosynthesis CL(22:5(4Z,7Z,10Z,13Z,16Z)/18:0/22:5(4Z,7Z,10Z,13Z,16Z)/22:5(4Z,7Z,10Z,13Z,16Z)) (SMP0080071)

Protein: Dihydroxyacetone phosphate acyltransferase (gene GNPAT, UniProt A4IF87, BMDBP00212) (part 13 of 47)